Cyclic di-GMP-binding protein (bcsB, b3532, UniProt P37652)

Organism: Escherichia coli K-12 MG1655
General function: UDP-glucose metabolic process
Specific function: Binds the cellulose synthase activator, bis-(3'-5') cyclic diguanylic acid (c-di-GMP).

Gene Ontology:
Function: cellulose biosynthetic process; integral component of membrane; plasma membrane; UDP-glucose metabolic process